Oxidation/denatuation of membrane proteins leads to Inflamatory events in light-exposed tissues
Key event relationship 1851, AOP-Wiki
Upstream event: Oxidation/denatuation of membrane proteins
Downstream event: Inflamatory events in light-exposed tissues

Taxa (evidence): human (high)
Life stages: All life stages (high)
Sex: Mixed (high)

Part of:
- Adverse outcome pathway on photochemical toxicity initiated by light exposure (AOP 282)

Description:
Oxidation/denaturation of membrane proteins can lead to inflammatory events via oxidative damage of cellular membranes and increases in expression of pro-inflammatory cytokines.
Necrosis in living tissues can be occurred as an inflammatory events via oxidative damages of membrane proteins.

Biological plausibility:
Oxidative damage of membrane proteins by photoactivated chemicals can cause oxidation and denaturation of proteins, and damaged proteins induces inflammatory events (necrosis) (Dalle Carbonare and Pathak, 1992, Opie, 1962).

Empirical evidence:
Denaturation of proteins induced necrosis and inflammatory in the skin (Opie, 1962).

Taxonomic applicability:
Chemicals: This KER applies to a wide range of chemicals. The chemicals generate ROS under exposure to light (290-700 nm) (ICH, 2014, Onoue and Tsuda, 2006).
Sex: This KER applies to both males and females.
Life stages: The relevant life stages for this KER are all life stages after born.
Taxonomic: This KER mainly applies to human.

References:
Dalle Carbonare M, Pathak MA. Skin photosensitizing agents and the role of reactive oxygen species in photoaging. J Photochem Photobiol B. 1992;14:105-24.
ICH. ICH Guideline S10 Guidance on Photosafety Evaluation of Pharmaceuticals.: International Council on Harmonisation of Technical Requirements for Registration of Pharmaceuticals for Human Use; 2014.
Onoue S, Tsuda Y. Analytical studies on the prediction of photosensitive/phototoxic potential of pharmaceutical substances. Pharmaceutical research. 2006;23:156-64.
Opie EL. On the relation of necrosis and inflammation to denaturation of proteins. The Journal of experimental medicine. 1962;115:597-608.